Regulated entity: DUT
Type: protein
Organism: Homo sapiens
Identifier: P33316-2
Protein name: Deoxyuridine 5'-triphosphate nucleotidohydrolase, mitochondrial

Curated causal relations that act on it:
CDK1 (Cyclin-dependent kinase 1) up-regulates the quantity of DUT by phosphorylation at Ser11 (SEETPAIsPSKRARP).
  Evidence (PMID 8631817; in vitro): DUTPase Is Phosphorylated at a Consensus Cyclin-dependent Protein Kinase Site: in Vitro Phosphorylation of Ser-11 by p34cdc2. It is conceivable that the exclusive phosphorylation of DUT-N may play a role in nuclear targeting of this protein. Taken a step further, Ser-11 may confer the ability of DUT-N to localize in specific regions of the nucleus where the dUTPase function is required. The Ser-11 Ala mutant should aid in the testing of these hypotheses.